A drug

[Properties]
Formula: C12H25N4O5R
Source: Streptomyces Fradiae

[Efficacy]
Antibacterial, Protein biosynthesis inhibitor

[Targets]
30S ribosomal subunit

[Pathways of the targets]
Ribosome (ko03010)

[Interactions]
Drug interaction

[Class]
Antibacterial
DG01447  Aminoglycoside antibiotic

The drug described above: Neomycin (INN)
KEGG drug D08260
Also called: Fradiomycin; Neomycin; Kaomycine (TN)

[Classification]
Anatomical Therapeutic Chemical (ATC) classification > A ALIMENTARY TRACT AND METABOLISM > A01 STOMATOLOGICAL PREPARATIONS > A01A STOMATOLOGICAL PREPARATIONS > A01AB Antiinfectives and antiseptics for local oral treatment > A01AB08 Neomycin
Anatomical Therapeutic Chemical (ATC) classification > A ALIMENTARY TRACT AND METABOLISM > A07 ANTIDIARRHEALS, INTESTINAL ANTIINFLAMMATORY/ANTIINFECTIVE AGENTS > A07A INTESTINAL ANTIINFECTIVES > A07AA Antibiotics > A07AA01 Neomycin
Anatomical Therapeutic Chemical (ATC) classification > B BLOOD AND BLOOD FORMING ORGANS > B05 BLOOD SUBSTITUTES AND PERFUSION SOLUTIONS > B05C IRRIGATING SOLUTIONS > B05CA Antiinfectives > B05CA09 Neomycin
Anatomical Therapeutic Chemical (ATC) classification > D DERMATOLOGICALS > D06 ANTIBIOTICS AND CHEMOTHERAPEUTICS FOR DERMATOLOGICAL USE > D06A ANTIBIOTICS FOR TOPICAL USE > D06AX Other antibiotics for topical use > D06AX04 Neomycin
Anatomical Therapeutic Chemical (ATC) classification > J ANTIINFECTIVES FOR SYSTEMIC USE > J01 ANTIBACTERIALS FOR SYSTEMIC USE > J01G AMINOGLYCOSIDE ANTIBACTERIALS > J01GB Other aminoglycosides > J01GB05 Neomycin
Anatomical Therapeutic Chemical (ATC) classification > R RESPIRATORY SYSTEM > R02 THROAT PREPARATIONS > R02A THROAT PREPARATIONS > R02AB Antibiotics > R02AB01 Neomycin
Anatomical Therapeutic Chemical (ATC) classification > S SENSORY ORGANS > S01 OPHTHALMOLOGICALS > S01A ANTIINFECTIVES > S01AA Antibiotics > S01AA03 Neomycin
Anatomical Therapeutic Chemical (ATC) classification > S SENSORY ORGANS > S02 OTOLOGICALS > S02A ANTIINFECTIVES > S02AA Antiinfectives > S02AA07 Neomycin
Anatomical Therapeutic Chemical (ATC) classification > S SENSORY ORGANS > S03 OPHTHALMOLOGICAL AND OTOLOGICAL PREPARATIONS > S03A ANTIINFECTIVES > S03AA Antiinfectives > S03AA01 Neomycin
Drug groups > Antibacterial > DG01447  Aminoglycoside antibiotic > DG00003  Neomycin
Antimicrobials > Antibacterials > Protein biosynthesis inhibitor > Aminoglycoside

[Comment]
R: See Neomycin
Same as: C00384
ATC code: A01AB08 A07AA01 B05CA09 D06AX04 J01GB05 R02AB01 S01AA03 S02AA07 S03AA01
Chemical structure group: DG00003
Product (DG00003): D01618<JP/US>

[Cross-references]
CAS: 1404-04-2
PubChem: 96024948
ChEBI: 7507
NIKKAJI: J872I
